Candidate Homo sapiens genes, from OCR of the figure and alias matching: CDX2, CDX1, ATOH1, CCND1, ALPI, G6PC2, CCND2, APOB, GPA33, ACAT2, IGFBP3, HLA-G, ACTG2, GUCY2C, CLDN2, IL2RB, POMC, AGR2, CCL25, UGDH, AKAP12, CLU, HBEGF, INS, BAMBI, PCNA, HEPH, DHRS9, ITGB4, UGT1A8, LYZ, CCK, RETNLB, UGT1A10, APC, KLF4, RGS12, LAMC2, DTX1, MMP7, E2F3, NEUROD1, NEUROG3, LYPLA1, S100G, VDR, MUC2, FABP1, HOXA9, VIL1, ZNF382, SLC15A1, CA1, SI, CAPN9, NR2F6, HOXA10, NOX1, NOTCH3, SLC28A1, FURIN, HOXB8, ZNF483, NTS, SPDEF, GABARAP, CDH1, NPR1, SLC2A2, PYY, CDH17, NR0B2, SOX10, TFF3, SCT, TGFB1, NODAL, BMP1, BMP7, TGFBR1, BMPR2, BMPR1B, ACVRL1, SMAD1, FST, RUNX2, EOS, SERPINE1, JUNB, TLX2, TGFBI, TWSG1, JUN, CHRD, HEY, NBL1, TEX2, DLX2, ID1, PLAU, ENG, PRRX2

Caption: Visualization of target genes of CDX1 and CDX2, and the BMP/TGFβ signaling pathway with GenMapp, using cDNA array data (the Hao dataset and the Greenawalt dataset). Red boxes indicated genes that were up-regulated in BE, while green boxes indicated genes that were down-regulated in BE. Uncolored boxes denoted genes that were not found to be differentially expressed or were not present in the dataset. Dashed boxes represented genes that had multiple spots on the microarray showing differential expression. The central color of dashed boxes with multiple colors denoted the expression pattern for the mode of spots, while the rim color denoted the expression pattern of the minority of spots. showed differential expression of target genes of CDX1 and CDX2. showed differential expression of genes of the BMP/TGFβ signaling pathway.
Paper: Differential Gene Expression in Normal Esophagus and Barrett’s Esophagus. Jacob Wang, et al. J Gastroenterol. ;44(9):10.1007/s00535-009-0082-2. PMC3811010, F3
Pathway figure: Target genes of CDX1 and CDX2, and the BMP/TGFB signaling pathway
